multiple organisms: enzymatic reactions outside pathways, EC 2.6

Source: MetaCyc

Reactions:
- 3,5,3'-triiodo-L-thyronine + 2-oxoglutarate <=> 3,5,3'-triiodothyropyruvate + L-glutamate (EC 2.6.1.26; THYROID-HORMONE-AMINOTRANSFERASE-RXN)
   enzyme: L-triiodothyronine aminotransferase, gene not recorded (protein L-triiodothyronine aminotransferase subunit)
- L-ornithine + a 2-oxo carboxylate <=> a proteinogenic amino acid + L-glutamate-5-semialdehyde (EC 2.6.1.13; ORNITHINE--OXO-ACID-AMINOTRANSFERASE-RXN)
   enzyme: ornithine aminotransferase, gene not recorded; cofactors: pyridoxal 5'-phosphate
   enzyme: ornithine aminotransferase [Bacillus subtilis], encoded by rocD
- FMN + oxygen + L-glutamate + H2O + 3 oxidized unknown electron carrier => 8-amino-8-demethylriboflavin 5'-phosphate + CO2 + 2-oxoglutarate + 3 reduced unknown electron carrier + H+ (EC 2.6.1.114; RXN-18512)
   enzyme: 8-demethyl-8-aminoriboflavin-5'-phosphate synthase [Streptomyces davaonensis], encoded by rosB (BN159_7989); cofactors: thiamine
- 8-amino-7-oxononanoate + a [protein]-L-lysine + CO2 => (7R,8S)-8-amino-7-(carboxyamino)nonanoate + a [protein]-(S)-2-amino-6-oxohexanoate + 2 H+ (EC 2.6.1.121; RXN-21306)
   enzyme: (S)-8-amino-7-oxononanoate synthase BioU [Synechocystis sp. PCC 6803], encoded by bioU (slr0355)
- an aminated amino group donor + 2-oxobutanoate <=> (S)-2-aminobutanoate + a deaminated amino group donor (EC 2.6.1.-; RXN0-5200)
   enzyme: 2-oxobutanoate aminotransferase [Escherichia coli], encoded by avtA (b3572); located in cytosol
- 4-aminobutanoate + glyoxylate <=> succinate semialdehyde + glycine (EC 2.6.1.96; RXN-13328)
   enzyme: γ-aminobutyrate transaminase (glyoxylate dependent) [Arabidopsis thaliana], encoded by POP2 (At3g22200); located in mitochondrion
- an aromatic amino acid + 2-oxoglutarate <=> an aromatic 2-oxo-acid + L-glutamate (EC 2.6.1.57; 2.6.1.57-RXN)
   enzyme: aromatic-amino-acid transaminase [Escherichia coli], encoded by tyrB (b4054); located in cytosol
- isobutanal + L-alanine <=> 2-methylpropan-1-amine + pyruvate (EC 2.6.1.-; RXN-13670)
   enzyme: isobutanal:L-alanine aminotransferase, encoded by HQ418483 (F2XBU9); cofactors: pyridoxal 5'-phosphate; inhibited by (S)-alpha-methylbenzylamine
- pyridoxamine 5'-phosphate + 2-oxoglutarate <=> pyridoxal 5'-phosphate + D-glutamate (EC 2.6.1.54; PYRDAMPTRANS-RXN)
   enzyme: pyridoxamine-phosphate transaminase, gene not recorded; activated by Mg2+
   enzyme: pyridoxamine-phosphate transaminase, gene not recorded (protein GDP-4-keto-6-deoxy-D-mannose-3-dehydrase subunit)
   enzyme: pyridoxamine-phosphate transaminase [Yersinia pseudotuberculosis], encoded by colD
- an aliphatic α,ω-diamine + 2-oxoglutarate <=> an aliphatic omega-aminoaldehyde + L-glutamate (EC 2.6.1.29; DIAMTRANSAM-RXN)
   enzyme: diamine transaminase [Escherichia coli], encoded by patA (b3073); cofactors: pyridoxal 5'-phosphate; located in cytosol
- UDP-4-amino-D-fucose + 2-oxoglutarate <=> UDP-4-dehydro-6-deoxy-α-D-glucose + L-glutamate (EC 2.6.1.92; RXN-18319)
   enzyme: UDP-4-dehydro-6-deoxy-D-glucose aminotransferase [Bacillus cereus], encoded by BC_5273; cofactors: pyridoxal 5'-phosphate
- L-glutamine + 3-phenyl-2-oxopropanoate <=> 2-oxoglutaramate + L-phenylalanine (EC 2.6.1.64; 2.6.1.64-RXN)
   enzyme: glutamine-phenylpyruvate transaminase [Homo sapiens], encoded by CCBL1 (Q16773); cofactors: pyridoxal 5'-phosphate
- octan-1-amine + pyruvate <=> 1-octanal + L-alanine (EC 2.6.1.115; RXN-18664)
   enzyme: 1-octanal 1-aminotransferase [Streptomyces coelicolor], encoded by cpkG (Q93S10); cofactors: pyridoxal 5'-phosphate
- L-tryptophan + 4-(methylsulfanyl)-2-oxobutanoate <=> (indol-3-yl)pyruvate + L-methionine (EC 2.6.1.27; RXN-14685)
   enzyme: (indol-3-yl)pyruvate aminotransferase [Arabidopsis thaliana], encoded by ISS1 (At1g80360); located in cytoplasm
- putrescine + 2-oxoglutarate <=> L-glutamate + 1-pyrroline + H2O (EC 2.6.1.82; 2.6.1.82-RXN)
   enzyme: Putrescine aminotransferase [Escherichia coli], encoded by patA (b3073); located in cytosol
- L-ornithine + 2-oxoglutarate <=> L-glutamate + L-glutamate-5-semialdehyde (EC 2.6.1.13; ORNITHINE-GLU-AMINOTRANSFORASE-RXN)
   enzyme: ornithine δ-aminotransferase, gene not recorded; cofactors: pyridoxal 5'-phosphate; inhibited by L-valine
